(S)-8-oxocitronellyl enol:NAD+ oxidoreductase
KEGG reaction R12517

[Equation]
(6E)-8-Oxogeranial + NADH + H+ <=> (S)-8-Oxocitronellyl enol + NAD+

[Compounds]
NAD+ (C00003, C21H28N7O14P2)
NADH (C00004, C21H29N7O14P2)
H+ (C00080, H)
(6E)-8-Oxogeranial (C17622, C10H14O2)
(S)-8-Oxocitronellyl enol (C22225, C10H16O2)

[Pathways]
Monoterpenoid biosynthesis (map00902)
Metabolic pathways (map01100)
Biosynthesis of secondary metabolites (map01110)

[Enzymes]
(S)-8-oxocitronellyl enol synthase (EC 1.3.1.122)

[Orthologs]
(S)-8-oxocitronellyl enol synthase (CrISY, K20144)
